Relations of Homo sapiens PPIG in HumanCyc, through Pathway Commons
Pathway Commons derived these pairs by rule from the database's reactions. Any PMIDs belong to those reactions, and may not test the pair.

PPIG controls consumption of peptidylproline (omega=180).
PPIG controls production of peptidylproline (omega=0).